A compound

Properties
  Formula: C6H12O3
  Exact mass: 132.0786
  Mol weight: 132.16

The compound described above: Paraldehyde
KEGG compound C07834

Comment
  Same as: D00705

Cross-references
  CAS: 123-63-7
  PubChem: 10036
  ChEBI: 27909
  NIKKAJI: J5.543C
